Relations of Homo sapiens PLLP in Comparative Toxicogenomics Database, through Pathway Commons
Gene-to-gene relations here were derived automatically, often by joining two papers through a shared chemical. They need not mean that one gene acts on the other.

PLLP has its expression controlled by NOG [PMID 27188386].
PLLP is affected by 17beta-estradiol [PMID 20660070, 31614463, 32622090]; 2,3,7,8-tetrachlorodibenzodioxine [PMID 20106945, 21632981]; Lactic Acid [PMID 30851411]; N(alpha)-methyl-L-tryptophan [PMID 31054353]; Selenium [PMID 19244175]; Vitamin E [PMID 19244175]; aflatoxin B1 [PMID 20106945]; aristolochic acid A [PMID 33212167]; benzo[a]pyrene [PMID 22228805, 27901495, 32234424]; benzo[a]pyrene diol epoxide I [PMID 19150397]; bisphenol A [PMID 25181051, 30903817]; butanal [PMID 26079696]; cadmium atom [PMID 35301059]; caffeine [PMID 35688186]; calcitriol [PMID 16002434, 21592394, 26485663]; cisplatin [PMID 27392435]; clothianidin [PMID 31626844]; copper(II) sulfate [PMID 19549813]; coumestrol [PMID 19167446]; cyclosporin A [PMID 20106945, 25562108]; cytarabine [PMID 21198554]; dorsomorphin [PMID 27188386]; entinostat [PMID 27188386]; formaldehyde [PMID 27664576]; gold molecular entity [PMID 34973136].
PLLP is affected by hydroquinone [PMID 31256213]; nickel atom [PMID 24768652, 25583101]; phenylmercury acetate [PMID 26272509, 27188386]; progesterone [PMID 20660070]; silicon dioxide [PMID 25895662]; sodium arsenite [PMID 28589171, 34032870]; sunitinib [PMID 31533062]; testosterone [PMID 21592394]; trichostatin A [PMID 24935251]; triclosan [PMID 30510588]; valproic acid [PMID 23179753, 24935251, 25979313, 29154799].